alcohol-forming fatty acyl-CoA reductase (NADH)
KEGG ortholog K28384
Symbol: FAR
EC: 1.2.1.108

## Reactions catalysed
  Long-chain acyl-CoA + 2 NADH + 2 H+ <=> Long-chain alcohol + 2 NAD+ + CoA (R13539)

## Pathways
  Cutin, suberine and wax biosynthesis (map00073)
  Biosynthesis of secondary metabolites (map01110)

## Functional classification
  Enzymes > 1. Oxidoreductases > 1.2  Acting on the aldehyde or oxo group of donors > 1.2.1  With NAD+ or NADP+ as acceptor > 1.2.1.108  alcohol-forming fatty acyl-CoA reductase (NADH)

## References
  Teerawanichpan P and Qiu X. Fatty acyl-CoA reductase and wax synthase from Euglena gracilis in the biosynthesis of medium-chain wax esters. Lipids 45:263-73 (2010) doi:10.1007/s11745-010-3395-2
